ZNF76 (zinc finger protein 76)
Homo sapiens, TRRUST v2

Content: regulatory links found by sentence-based text mining and checked by hand

Activated targets (1):
- PCYT1A (phosphate cytidylyltransferase 1A, choline): PMID 14702349

Repressed targets (1):
- CDKN1A (cyclin dependent kinase inhibitor 1A): PMID 15280358

Targets, direction not stated (1):
- TALDO1 (transaldolase 1): PMID 14702349
